Curated chemical-gene interactions, Comparative Toxicogenomics Database
Organism: Homo sapiens

The compound results in increased secretion of protein:
- HEXB (PMID 19758318)

Interactions in context:
- the compound inhibits the reaction [Acetylcholine results in increased activity of [CHRNA3 protein binds to CHRNB2 protein]] (PMID 16931985)
- the compound inhibits the reaction [Acetylcholine results in increased activity of [CHRNA3 protein binds to CHRNB4 protein]] (PMID 16931985)
- the compound inhibits the reaction [Acetylcholine results in increased activity of [CHRNA4 protein binds to CHRNB2 protein]] (PMID 16931985)
- the compound inhibits the reaction [Acetylcholine results in increased activity of CHRNA7 protein] (PMID 16931985)

Effects on cell and tissue processes:
- the compound results in decreased cellular metabolic process, in Hep G2 Cells (PMID 36617552)
- the compound results in decreased cellular metabolic process, in Hepatocytes, Cell Line, Tumor (PMID 36617552)
- the compound affects histamine secretion mediated by immunoglobulin, in Plasma (PMID 2428268)
- the compound affects histamine secretion mediated by immunoglobulin (PMID 6190489)
- the compound results in increased histamine secretion mediated by immunoglobulin, in Plasma (PMID 7512805)
- the compound results in increased histamine secretion mediated by immunoglobulin, in Skin, Mast Cells (PMID 1710428)
- the compound results in increased histamine secretion mediated by immunoglobulin, in Lung, Mast Cells (PMID 1710428)
- the compound results in increased histamine secretion mediated by immunoglobulin, in Heart, Mast Cells (PMID 1710428)
- [Dimethindene co-treated with Ranitidine] inhibits the reaction [the compound results in increased histamine secretion mediated by immunoglobulin], in Plasma (PMID 7512805)
- the compound results in increased leukocyte degranulation, in Skin, Mast Cells (PMID 1725687)
- the compound results in decreased regulation of heart rate, in Heart (PMID 1983404)

Compound: Atracurium (MeSH D001279)
